SynGO synapse annotation of Gabra2
GO-CAM causal activity model. Organism: Rattus norvegicus.
Rationale: Fig.2: "GABAA receptors in synaptic junctions on somata" - "synapses immunoreactive for the a2 subunit was highest on AISs (Fig.2A and B). Only a fraction of symmetrical synapses on somata, proximal, and distal dendrites showed immunoreactivity for the a2 subunit (Fig. 2C). Immunopositive synapses were also present on the somato-dendritic domain of a subset of GABAergic interneurons in all layers (not shown)." Abstract: ". The al subunit has been found in most GABAergic synapses on all postsynaptic domains of pyramidal cells. In contrast, the a2 subunit was located only in a subset of synapses on the somata and dendrites, but in most synapses on axon initial segments innervated by axo-axonic cells.". Experimental description: " Five adult Wistar rats were anaesthetized with Sagatal..."

Annotated activities:
1. activity of Gabra2 [PMID 8876241]
   occurs in: postsynaptic specialization membrane (part of GABA-ergic synapse (part of hippocampal formation)) [PMID 8876241]

Gene products: Gabra2